MNXR182917: 1-Acyl-sn-glycero-3-phosphocholine acylhydrolase

Reaction: 2-Lysolecithin + H2O = sn-glycerol 3-phosphocholine + Fatty acid
Not balanced or not checked.
Compounds:
- 2-Lysolecithin (MNXM1108000; seedM:cpd02601), C9H19NO7P*, charge 0, SMILES [*]C(=O)OCC(O)COP(=O)([O-])OCC[N+](C)(C)C
- H2O (WATER; mnx:WATER), H2O, charge 0, SMILES [H]O[H]
- sn-glycerol 3-phosphocholine (MNXM1369256; chebi:16870), C8H20NO6P, charge 0, SMILES C[N+](C)(C)CCOP(=O)([O-])OC[C@H](O)CO
- Fatty acid (MNXM739622; seedM:cpd19000), CHO2*, charge 0, SMILES [*]C(=O)O[H]

The same reaction in each source database:
- ModelSEED rxn39361 (1-Acyl-sn-glycero-3-phosphocholine acylhydrolase): H2O + 2-Lysolecithin = H+ + Glycerophosphocholine + Fatty acid
